MUL1 (mitochondrial E3 ubiquitin protein ligase 1)
Signalling relations curated in SPIKE. Organism: Homo sapiens.

- Interacts with: UBE2D1 (Y2H) [PMID 19690564]; UBE2D2 (Y2H) [PMID 19690564]; UBE2D3 (Y2H) [PMID 19690564]; UBE2E1 (Y2H) [PMID 19690564]; UBE2E3 (Y2H) [PMID 19690564]; APPBP2 (Y2H) [PMID 16189514, 17145710]; UBE2L6 (Y2H) [PMID 19690564]; UBE2D4 (Y2H) [PMID 19690564]